# ZNF77 (zinc finger protein 77)

Organism: Homo sapiens
Source: CollecTRI
Content: signed transcription factor to target gene interactions collected from curated and text-mined resources

Targets with no sign in the literature, counted as activated by default (2):
- CDH2 (cadherin 2): ExTRI; PMID 16675571
- CDH1 (cadherin 1): ExTRI; PMID 16675571
